Protein complexes predicted from mass spectrometry experiments, hu.MAP 3.0, confidence level 3 of 6 (1 is the highest)
Organism: Homo sapiens

Complex 08881.1: IMMT, SV2A
Complex 08882.1: RPL23, RPL38
Complex 08883.1: UBE2D1, UBE2D3, UBE2D2, RNF25, OTUB1, UBE2E2, UBE2D4
Complex 08884.1: HLA-DPB1, CD1A, HLA-DPA1
Complex 08885.1: PPP2R5A, DEPP1
Complex 08886.1: RAMP3, VSNL1, NIPA1, FIBCD1, SMIM20, PIGL
Complex 08887.1: PRRC2A, PRRC2C
Complex 08888.1: TLR3, DHRS3, IL18RAP, PIGA, ADCY7, PIGP, PIGH, ABCC10, ANO1, SLC4A11, PIGQ, CYP4F11, ABCB9
Complex 08889.1: PLAT, SERPING1, SERPINF2
Complex 08890.1: RNASE2, RNH1, HOXA6, HOXA4, ILKAP, ZNF282
Complex 08891.1: SLC11A2, PAQR7, PLD6, JAGN1, SPPL2B, COX14, ERGIC2, G6PC3, FXYD6, SLC52A2, PGAP6
Complex 08892.1: FOXD2, MAGEA8
Complex 08893.1: ZNF593, SCAF4, HOXA9, RBM26, RNF220, BNC2, BHLHA15, RBM23, CACTIN, MBD6, ZFP91, LSM14B, YY1AP1, SP140L, GPATCH2L, RBM27, SS18L2, POLDIP2, CHCHD2
Complex 08894.1: ABCA8, CST2, MUC7
Complex 08895.1: KMT2D, SETD1A, KDM6A, HCFC1, KMT2A, RBBP5, KMT2C, BOD1L1, BOD1, DPY30, CXXC1, ASH2L, SETD1B, HCFC2
Complex 08896.1: PDCD11, RPS19BP1, UTP14A
Complex 08897.1: GPC4, FGF1, GPC1, TGFBR3, CEACAM7, HBEGF
Complex 08898.1: GLRB, DNAJA4, TCTN2, PGAP6, MKS1, B9D1
Complex 08899.1: CEP290, IQCB1, CCDC61
Complex 08900.1: GPM6B, ADGRG5, XKR8
Complex 08901.1: HMGB3, METAP2, FCRL2
Complex 08902.1: CORO6, TRIOBP
Complex 08903.1: NPPB, NUDT6, ISCA1
Complex 08904.1: DDX39A, DDX39B, RSPO1, NCBP3, ALYREF, THOC6, THOC2, THOC3, FYTTD1, POLDIP3, CHTOP
Complex 08905.1: NOL4, SKA3, NOL4L
Complex 08906.1: SMARCA1, RBBP4, BPTF, SHPRH, RBBP7, PWWP2B, ZBTB2, CHD5, GATAD2B, ZNF512B, MBD2, SALL4
Complex 08907.1: ENTPD5, BCHE, LOXL1, LTBP1, MANEAL, PRIMA1
Complex 08908.1: SH2B2, IRF6, TJP3, PRPS2, PRPS1L1, ELF2, ACSS2
Complex 08909.1: HSD3B1, HSD3B2
Complex 08910.1: TMEM177, PTPMT1, SLC25A46
Complex 08911.1: C1QC, CEACAM6, RHBDD1
Complex 08912.1: PODXL, NATD1, HSPA12B
Complex 08913.1: RFFL, RNF34
Complex 08914.1: C1orf226, NOS1AP, PIP4K2A, PIP4K2B, GRM3, NOLC1, CHD9, PPRC1, PIP4K2C, PNISR
Complex 08915.1: UCP2, IL13RA2, MTNAP1, STOML1
Complex 08916.1: BLVRB, GMPS, UBE2L3
Complex 08917.1: PLA2G6, CLYBL, FAM181A
Complex 08918.1: KAT6B, KHSRP, FUBP1
Complex 08919.1: SOCS2, SOCS7, SOCS3, SOCS6, SOCS5, ARIH2, RAB40AL, RAB40B, LRRC41, ELOC, ELOB, NEDD8, LRRC28, SOCS4, RAB40A, ASB13, CUL5, ASB9, PCMTD1, RAB40C, SPSB2, AMBRA1, ASB8, TULP4, CISH, PCMTD2, WSB2, RNF7, ASB3, ASB1, WSB1
Complex 08920.1: TNS3, DCXR, HOMEZ, CECR2, DEF6, TNRC6C, GRID1
